SLC38A6: pathway-derived functional interactions
Reactome functional interaction network. Organism: Homo sapiens.

SLC38A6 is acted on by [expression control] JUN, POU2F1.